# ORAI2
Organism: Homo sapiens
Protein name: Protein orai-2

Ligands in cell-cell communication lists:
- GDF9 (Growth/differentiation factor 9): listed by Baccin 2019 (via LIANA), Cellinker (via LIANA), EMBRACE (via LIANA), LIANA consensus, LRdb, NicheNet v2, OmniPath ligrecextra, Ramilowski 2015, iTALK; literature supported; PMID 16169070, 17145710